Dual Role of Reactive Oxygen Species and their Application in Cancer Therapy
Dual Role of Reactive Oxygen Species and their Application in Cancer Therapy. Run Huang, et al. J Cancer. 2021;12(18):5543-5561. PMC8364652, F6

ROS utilize the antioxidant system, DNA damage repair pathway, and metabolic reprogramming to inhibit the accumulation of ROS and repair ROS-induced damage. ROS activate NRF2, thereby promoting the expression of NQO1, CAT, SOD1/2 and PRDX1/3, and decreasing ROS levels. ROS activate the expression of KLF14 via the PI3K/Akt, p42/p44 MAPK, AMPK, and PKC pathways; KLF14 then couples with p300 and CBP, and promotes the expression of HO-1, which restores cellular redox balance. ROS accumulation inhibits PKM2, thus leading to G-6-P flux into the PPP and generating sufficient NADPH to produce GSH, thereby maintaining ROS homeostasis. ROS trigger LIPG upregulation and induce the lipolysis of extracellular lipoproteins to compensate for the ROS-impeded fatty acid synthesis pathway. The upregulated LIPG also protects against oxidative damage via the accumulation of intracellular lipid droplets. ROS activate KRAS/AMPK signaling, thus inducing metabolic reprogramming toward aerobic glycolysis. ROS activate ATM, which in turn phosphorylates BRCA1 and triggers HR for DNA repair and activation of P53, which in turn triggers the NER pathway. ROS activate the ATM-chk2 and ATR-chk1 axis, thereby causing cell cycle arrest of cancer cells, preventing the cells from undergoing mitosis and favoring DNA repair. NQO1, NADH dehydrogenase, quinone 1; CAT, catalase; PKC, protein kinase C; G-6-P, glucose-6-phosphate; PPP, pentose phosphate pathway.

Text mining of the figure suggests these Homo sapiens genes: KEAP1, KLF14, NQO1, CAT, SOD1, SOD2, PRDX1, PRDX3, LIPG, KRAS, ATM, BRCA1
Text mining of the figure suggests these Mus musculus genes: Keap1, Nfe2l2, Klf14, Nq1, Cat, Sod1, Sod2, Prdx1, Prdx3, Lipg, Kras, Atm, Brca1
